Overexpression of pdeR promotes biofilm formation of Paracoccus denitrificans by promoting ATP production and iron acquisition
Overexpression of pdeR promotes biofilm formation of Paracoccus denitrificans by promoting ATP production and iron acquisition. Na Wang, et al. Front Microbiol. 2022;13:966976. PMC9399729, F8

Schematic metabolic pathway of parabactin biosynthesis in P. denitrificans per the KEGG pathway database (https://www.genome.jp/kegg/pathway.html). The up-regulated expressed genes of the enzymes are marked with red, and the detailed different expression values could be found in .
